Biotin biosynthesis in an organism that the file does not name
Subsystem of OptFlux repository model iMA871, a genome-scale metabolic model of an organism that the file does not name. It holds 5 reactions and 6 genes.

reaction | equation | compartment | EC | gene rule | PMID
B-ketoacyl-ACP synthase (c10,0), fatty acyl CoA synthase | 3 Malonyl-COA_C24H38N7O19P3S + 4 NADPH_C21H30N7O17P3 → 2 H2O_H2O + 6-Carboxyhexanoyl-CoA + 4 NADP(+)_C21H28N7O17P3 + 2 Coenzyme A_C21H36N7O16P3S + 2 CO2_CO2 | cytoplasm | 6.4.1.2, 6.3.4.1, 2.3.1.85, 1.1.1.100, 2.3.1.41, 4.2.1.61 | - | -
8-Amino-7-oxononanoate synthase | L-Alanine_C3H7NO2 + 6-Carboxyhexanoyl-CoA ⇌ Coenzyme A_C21H36N7O16P3S + 8-Amino-7-oxononanoate_C9H17NO3 + CO2_CO2 | cytoplasm | 2.3.1.47 | ((g190614 or g179151) or g189889) or g200589 | -
adenosyl:methionine-8-amino-7-oxononanoate aminotransferase | S-Adenosyl-L-methionine, S-Adenosyl-L-methionine; Acylcarnitine + 8-Amino-7-oxononanoate_C9H17NO3 ⇌ 7,8-diaminononanoate_C9H20N2O2 + S-adenosyl-4-methylthio-2-oxobutanoate_C15H19N5O6S | cytoplasm | 2.6.1.62 | g48688 | -
dethiobiotin synthetase | 7,8-diaminononanoate_C9H20N2O2 + ATP_C10H16N5O13P3 + CO2_CO2 ⇌ Orthophosphate_H3O4P + Dethiobiotin_C10H18N2O3 + ADP_C10H15N5O10P2 | cytoplasm | 6.3.3.3 | - | -
Biotin synthase | Sulfur_S + Dethiobiotin_C10H18N2O3 ⇌ Biotin_C10H16N2O3S | cytoplasm | 2.8.1.6 | g51633 | -